Possible Homo sapiens genes, matched automatically to the figure's text: MAPK1, SP1, MAFF, IGF2BP1, GATA1, BAD, KLF4, GCNT2, NFE2, HDAC1, FOXO3, MIR144, MYB, BCL11A, KLF1, LMO2

Caption: The impact of hydroxyurea and metformin on γ-globin induction involves complex molecular pathways. (a) Upon entering the cell, hydroxyurea enhances the production of ROS and activates P38 through modulation of the PKG pathway, subsequently leading to activation of the RAS-MAPK signaling pathway. This ultimately results in the downregulation of SP1, which in turn increases IGF2BP1 and decreases GCNT2. Consequently, this signaling cascade inhibit the activity of HDAC and DNMT. On the other hand, metformin increases the expression of FOXO3. (b) Additionally, KLF1, activated by BCL11A, displaces the LCR from the beta gene, leading to the suppression of gamma gene expression and a decrease in hemoglobin F production. LIN28 inhibits BCL11A and promotes gamma gene expression. The combined effect of hydroxyurea, including the activation of HDAC and DNMT1, and the inhibition of BCL11A, leads to chromatin remodeling and increased gamma gene expression
Paper: The induction effect of hydroxyurea and metformin on fetal globin in the K562 cell line. Mohammad Eini, et al. Mol Med. 2025;31(NA). PMC11978054, F11
Pathway figure: Impact of hydroxyurea and metformin on Gamma-globin induction involves complex molecular pathways
